# C1b-C1b:S1a+*-*+S4a:C1c-C1c
KEGG reaction class RC02824 (atom-type changes at the reaction centre, the different atoms and the matched atoms)

Substrate-product pairs
L-Cysteine / L-Cysteate

Reactions
L-Cysteine + Sulfite <=> Hydrogen sulfide + L-Cysteate (R00901)

Pathways
Cysteine and methionine metabolism (rn00270)
Taurine and hypotaurine metabolism (rn00430)
Metabolic pathways (rn01100)
